# levomilnacipran
Type: synthetic organic, approved drug

Targets:
- DAT [SLC6A3] (inhibitor, inhibition; pIC50 5.5; human; PMID 18468895)
- NET [SLC6A2] (inhibitor, inhibition; pIC50 7.4; human; PMID 18468895)
- SERT [SLC6A4] (inhibitor, inhibition; pIC50 6.5; human; PMID 18468895)